EC 1.15.1.1: superoxide dismutase (BRENDA) (part 15 of 36)
Reaction: 2 superoxide + 2 H+ = O2 + H2O2

Specific activity (continued):
- 480 µmol/min/mg (purified Mn-SOD from peroxisomal membrane); Citrullus lanatus [Rodriguez-Serrano 2007]
- 481 µmol/min/mg (reconstituted Fe-SOD); Saccharolobus solfataricus [Yamano 1999a]
- 4843 µmol/min/mg; Radix lethospermi [Haddad 2005]
- 500 µmol/min/mg (purified native enzyme, pH not specified in the publication, temperature not specified in the publication); Paralichthys olivaceus [Wang 2011]
- 533.5 µmol/min/mg (purified native enzyme, pH 8.2, 22°C); Avicennia marina [Zeinali 2017]
- 550 µmol/min/mg (Mn2+-bound enzyme, pH not specified in the publication, 37°C); Aeropyrum pernix [Nakamura 2011]
- 5672 µmol/min/mg (pH 7.8); Marinomonas sp. [Zheng 2006]
- 572 µmol/min/mg (pH 8.0, apoprotein reconstitued in presence of manganese); Chloroflexus aurantiacus [Lancaster 2004]
- 574 µmol/min/mg; Bombyx mori [Yamamoto 2005]
- 5780 µmol/min/mg (purified recombinant enzyme); Hyphantria cunea [Yamamoto 2007]
- 5818 µmol/min/mg (purified recombinant enzyme, pH 7.2, 25°C); Deschampsia antarctica [Rojas-Contreras 2015]
- 615.65 µmol/min/mg (purified enzyme, pH and temperature not specified in the publication); Leishmania amazonensis [Longoni 2014]
- 623 µmol/min/mg (purified native isozyme SODI, pH and temperature not specified in the publication); Aspergillus glaucus [Abrashev 2016]
- 63 µmol/min/mg (pH 8.0, apoprotein reconstitued in presence of iron); Chloroflexus aurantiacus [Lancaster 2004]
- 63.4 µmol/min/mg (purified recombinant His-tagged enzyme, pH 7.5, 25°C); Jatropha curcas [Ou-Yang 2013]
- 630.61 µmol/min/mg (purified enzyme, pH and temperature not specified in the publication); Leishmania peruviana [Longoni 2014]
- 6540 µmol/min/mg (pH 10.2, 25°C); Tatumella ptyseos [Ken 2005b]
- 66 µmol/min/mg (wild-type strain); Pseudomonas putida [Kim 2000]
- 6720 µmol/min/mg (purified wild-type enzyme); Saccharolobus solfataricus [Gogliettino 2004]
- 7.4 µmol/min/mg; Bacillus cereus [Wang 2007]
- 7381 µmol/min/mg (purified SODIII); Trypanosoma cruzi [Mateo 2008]
- 755 µmol/min/mg (reconstituted Fe-SOD mutant Y88F); Saccharolobus solfataricus [Yamano 1999a]
- 7980 µmol/min/mg (purified recombinant enzyme); Bombyx mori [Yamamoto 2007]
- 800 µmol/min/mg (isoform FeSOD, pH not specified in the publication, temperature not specified in the publication); Clostridioides difficile [Li 2014]
- 83.3 µmol/min/mg (purified native enzyme, pH 7.2, 37°C); Stemona tuberosa [Niyomploy 2014]
- 8600 µmol/min/mg (isoform MnSOD, pH not specified in the publication, temperature not specified in the publication); Clostridioides difficile [Li 2014]
- 89 µmol/min/mg (purified enzyme); Allium sativum [Sfaxi 2009]
- 9446 µmol/min/mg (purified SODI); Trypanosoma cruzi [Mateo 2008]
- 9480 µmol/min/mg (purified enzyme, pH 8.2, 20°C); Panax ginseng [Li 2010a]
- 9523 µmol/min/mg; Caulobacter vibrioides [De Domenico 2006]
- 996.2 µmol/min/mg (purified native enzyme); Kluyveromyces marxianus [Nedeva 2009]

Function:
- CpSOD contains an intracellular disulfide bond and two CuZnSOD family signatures; Cristaria plicata [Xu 2010]
- ElSOD as a cold-adapted enzyme; Ulva linza [Zeinali 2015]
- Geobacillus sp. EPT3 SOD contains the LPPLPYRYDALEP sequence, which is identical to the conserved amino acid sequence (LPXLPYXXXXLEP) found at the N-terminal region of many Mn-SODs; Geobacillus sp. [Zhu 2013]
- MnSOD47 contains the decapod crustacean signature (DXWEHXXY), which is a specific characteristic of Mn-superoxide dismutase; Bacillus sp. (in: Bacteria) [Areekit 2011]
- NO-induced damage in eSOD causes alteration in hydrophobic or aromatic amino acids and protein carbonyl contents; Homo sapiens [Rasheed 2014]
- SOD saves catechols from autoxidation and extends their bioavailability; Bos taurus [Ramasarma 2015]
- active site Cys. Infection with pathogen Puccinia striiformis f.sp. tritici alters the kinetic properties of the cell wall enzyme; Triticum aestivum [Asthir 2011]
- blue mussels from chemically contaminated area in Le Havre harbor exhibited a third Cu/Zn-SOD isoform characterized by a more acidic isoelectric point (pI 4.55) and a native apparent molecular mass of 130 kDa. When maintained in clean marine water, mussels from this area showed a transitory decrease in total SOD activity accompanied by the disappearance of the SOD-3 band; Mytilus edulis [Zeinali 2015]
- circular dichroism spectral analysis of the enzyme's secondary structure; Pisum sativum [Tuteja 2015]
- different values of the Mn/Fe ratio in the active site prove that the type of metal is crucial for the regulation of the activity of recombinant SmSOD, cambialistic nature of SmSOD, overview; Streptococcus mutans [De Vendittis 2010]
- distribution, subcellular location, and physicochemical properties of the Mn-, Fe-, Cu/Zn-, and Ni-SODs, and molecular mechanism of regulation of SOD gene expression, overview; Zea mays, Nicotiana tabacum, Glycine max, Arabidopsis thaliana, Pleurotus ostreatus, Populus trichocarpa, Nicotiana benthamiana, Rattus norvegicus, Pseudomonas putida, Rhodobacter capsulatus, Nostoc sp. PCC 7120 = FACHB-418, Nicotiana plumbaginifolia, Raphanus sativus var. raphanistroides, Gypsophila oblanceolata [Wang 2016a]
- enzyme tertiary structural modeling; Deschampsia antarctica [Rojas-Contreras 2015]
- histidine and tryptophan residues are involved in the catalytic activity; Photobacterium leiognathi, Geobacillus sp. EPT3 [Zeinali 2015]
- molecular metal specificity mechanism of th enzyme, overview; Clostridioides difficile [Li 2014]
- no evidence for the presence of either iron or copper/zinc SODs in Phytophthora cinnamomi; Phytophthora cinnamomi [Guzman-Deara 2013]
- overexpression of PgCuZnSOD confers comparatively enhanced tolerance to methyl viologen induced oxidative stress in bacteria. Homology structure modeling of PgCuZnSOD, overview; Cenchrus americanus [Mahanty 2012]
- residues involved in the active site are H28, Y36, H82, Q149, D164, and H168, which are completely conserved in the EgMnSOD; Exiguobacterium sp. [Nonaka 2014]
- secondary structure analysis using circular dichroism, overview; Yersinia enterocolitica [Dhar 2013]
- structure analysis by molecular replacement using human mitochondrial MnSOD variant, PDB ID 1var, modelling; Thermochaetoides thermophila [Haikarainen 2014]
- structure homology modeling; Oplegnathus fasciatus [Umasuthan 2014]
- the amount of enzyme required to inhibit 50% of pyrogallol autoxidation is 0.41, 0.56 and 13.73 mg at 65°C, 70°C, and 80°C, respectively; Thermus filiformis [Mandelli 2013]
- the chimeric protein MnSOD-VHb is a dimer, in which the two subunits are associated via interaction between the SOD portions, since MnSOD monomers show a 40fold reduction in activity, but our chimeric MnSOD-VHb retained 84% activity compared to native MnSOD; Homo sapiens [Isarankura-Na-Ayudhya 2010]
- the conserved histidine residues (His41, His89, His179), aspartate residue (Asp175), and WEHAYY domain play an important role in the active site of the Fe-binding sites; Rhodotorula mucilaginosa [Kan 2017]
- the enzyme sequence contains an intracellular disulfide bond and two Cu/Zn-superoxide dismutase signatures; Meretrix meretrix [Gao 2012]
- the putative binding position of superoxide is determined from the crystal structure of the enzyme in complex with azide, providing a model for binding to the active site. Facilitation of the anionic ligand to the active site pit via a valley of positively-charged surface patches. Surrounding ridges of negative charge help guide the superoxide anion. Within the active site pit, Arg173 and Glu162 further guide and align superoxide for efficient catalysis. Superoxide coordination at the sixth position causes the electrostatic surface of the active site pit to become nearly neutral. Generation of a model for electrostatic-mediated diffusion, and efficient binding of superoxide for catalysis. The active site manganese ion is coordinated by His26, His74, Asp159, His163, and a single oxygen, typically thought to be a water or hydroxide ion. These ligands are referred to as the inner-sphere residues. Outer-sphereresidues surround the inner-sphere and include His30, Tyr34, Phe77, Trp78, Trp123, Gln143, Trp161 and, from across the dimer interface, Glu162. Distorted five-coordinate trigonal bipyramidal active site geometry of native human MnSOD, overview; Homo sapiens [Azadmanesh 2017]
- three-dimensional structure modelling, overview. The active site is surrounded by aromatic amino acid residues Trp131, Trp84, Phe168, Tyr139, and Tyr83 and is localized near the potential contact of monomers in the dimer; Acidilobus saccharovorans [Slutskaya 2012]
- tryptic peptide mapping; Stemona tuberosa [Niyomploy 2014]
- evolution (Leptopilina SOD3 clusters with predicted extracellular insect Cu,Zn-SODs, phylogenetic analysis); Leptopilina boulardi [Colinet 2011]
- evolution (Leptopilina SOD3 clusters with predicted extracellular insect Cu,Zn-superoxide dismutases, phylogenetic analysis); Leptopilina heterotoma, Leptopilina boulardi [Colinet 2011]
- evolution (phylogenetic analysis clusters cMn-SODs and mitochondrial Mn-SODs in two separate groups); Penaeus vannamei [Zeinali 2015]
- evolution (sequence analysis and expression patterns of MgMnSOD1 and MgMnSOD2 suggest that they are orthologous genes which are inherited from the two parents, Miscanthus sacchariflora and Miscanthus sinensis, respectively); Miscanthus x giganteus [Zeng 2015]
- evolution (the N-terminal amino acid sequence of Cu/Zn-SODII reveals a high degree of structural homology with Cu/Zn-SOD from other fungi, including Aspergillus species); Aspergillus glaucus [Abrashev 2016]
- evolution (the two different allelic forms of a Mn-SOD involved in ROS detoxification, ApMn-SOD1 and ApMn-SOD2, differ only by two substitutions, M110L and A138G, identified in an Alvinella pompejana cDNA library); Alvinella pompejana [Zeinali 2015]
- evolution (the two different allelic forms of a Mn-SOD involved in ROS detoxification, ApMn-SOD1 and ApMn-SOD2, differ only by two substitutions, M110L and A138G, identified in an Alvinella pompejana cDNA library. ApMn-SOD2 is rare (2%) and only found in the heterozygous state); Alvinella pompejana [Zeinali 2015]
- evolution (while invertebrate Cu/ZnSOD members mainly demonstrate a tetraexonic structure, the vertebrate members have acquired an additional intron in the third exon resulting in a quinquepartite arrangement with class-specific exon lengths. Although, teleost Cu/ZnSOD members resemble the mammalian orthologues in their genomic organization, they share a proximal position with molluscan members in the phylogeny); Oplegnathus fasciatus [Umasuthan 2014]
- evolution two Cu/Zn superoxide dismutase family signature sequences exist in the deduced amino acid sequence of the superoxide dismutase: signature 1 consensus sequences [GA]-[IMFAT]-H-[LIVF]-H-{S}-x-[GP]-[SDG]-x-[STAGDE], and signature 2 consensus sequences G-[GNHD]-[SGA]-[GR]-x-R-x-[SGAWRV]-C-x(2)-[IV]; Pinctada fucata [Anju 2013]
- malfunction (MnSOD ala16val polymorphism is associated with various diseases including breast cancer); Homo sapiens [McAtee 2010]
- malfunction (Role of nitric oxide (NO) modified erythrocytes superoxide dismutase (eSOD) in alopecia areata, a non-scarring hair loss disorder. dysfunctioning of SODis reported in patients with alopecia areata. Protein-A purified IgG of alopecia areata patients (AA-IgG) show strong binding to NO-eSOD in comparison with IgG from controls. In addition, AA-IgG from patients with alopecia universalis recognize NO-eSOD in a greater extentas compared to AA-IgG from patients with patchy persistent alopecia areata. Alopecia universalis patients' sera contain higher levels of NO or carbonyl contents and lower levels of SOD activity compared with patchy persistent alopecia areata patient or control sera); Homo sapiens [Rasheed 2014]
- malfunction (enhanced EcSOD expression in skeletal muscle inhibits endothelial activation, EcSOD is sufficient to inhibit endothelial activation in vitro and in vivo); Mus musculus [Call 2017]
- malfunction (mutation of Cu,Zn-superoxide dismutase (SOD1) is responsible for genetically linked autosomal dominant neurodegenerative disease, amyotrophic lateral sclerosis (ALS) in humans); Mus musculus [Lukas 2014]
- malfunction (pyrazolone derivatives are inhibitors of Cu/Zn superoxide dismutase 1 (SOD1)-dependent protein aggregation); Mus musculus [Zhang 2015]
- physiological function (EcSOD inhibits vascular cell adhesion molecule 1 expression and inflammatory leukocyte adhesion to the vascular wall of vital organs, blocking an early step of the pathology in organ damage under endotoxemia. Enhanced expression of EcSOD in skeletal muscle profoundly protects against Multiple organ dysfunction syndrome (MODS) by inhibiting endothelial activation and inflammatory cell adhesion, which might be a promising therapy for MODS); Mus musculus [Call 2017]
- physiological function (PgCuZnSOD plays a functional role in conferring oxidative stress tolerance to prokaryotic system); Cenchrus americanus [Mahanty 2012]
- physiological function (SOD detoxifies the highly reactive superoxide anions to hydrogen peroxide and molecular oxygen); Cryptosporidium parvum [Kang 2008]
- physiological function (detoxification of superoxide); Archaeoglobus fulgidus [Abreu 2001]
- physiological function (different SOD isozymes might play different roles in the developmental and tissue-specific regulation, the higher SOD activity in the middle part of the shoots can scavenge the fast-producing reactive oxygen species because it is the most abundant cell-division region); Bambusa oldhamii [Wu 2011]
- physiological function (different SOD isozymes might play different roles in these developmental, the higher SOD activity in the middle part of the shoots can scavenge the fast-producing reactive oxygen species because it is the most abundant cell-division region); Bambusa oldhamii [Wu 2011]
- physiological function (enzyme RmFeSOD plays an important role in the adaptability of heavy metals); Rhodotorula mucilaginosa [Kan 2017]
- physiological function (expression and activity of the mitochondrial P450 system along with substrate availability may contribute to mitochondrial function regulation via activation of IMS SOD1. Activation of intermembrane space SOD1 after incubation of rat liver intact mitochondria with P450 substrates significantly prevents the loss of aconitase activity in the mitochondrial matrix, general mechanism for the SOD1 activation mediated by P450 enzymes, overview); Rattus norvegicus [Inarrea 2011]
- physiological function (manganese superoxide dismutase (MnSOD) is an important antioxidant enzyme involved in stress tolerance and able to protect plant cells from accumulated reactive oxygen species by converting superoxide to peroxide and oxygen); Miscanthus x giganteus [Zeng 2015]
- physiological function (manganese superoxide dismutase (MnSOD) is an important antioxidant enzyme involved in stress tolerance and able to protect plant cells from accumulated reactive oxygen species by converting superoxide to peroxide and oxygen. Enzyme MgMnSOD1 is predicted to be targeted to mitochondria and involved in removing the superoxide radical generated by respiration); Miscanthus x giganteus [Zeng 2015]
- physiological function (manganese superoxide dismutase enzymes catalyze superoxide disproportionation by a mechanism that is more complex than those of the other SOD types. In particular the reduction of superoxide can proceed via one of two pathways. One pathway dominates when the O2- concentration is low relative to the enzyme concentration, and the other pathway dominates when the ratio [O2-]/[MnSOD] is high, overview); Saccharomyces cerevisiae [Barnese 2010]
- physiological function (protection by recombinant Cp-icCuZnSOD against alcohol-injury in human hepatocyte L02 cell line); Cristaria plicata [Xu 2010]
- physiological function (purified SOD from the root of Stemona tuberosa shows biological activity on in vitro cell proliferation of skin fibroblast cells from humans); Stemona tuberosa [Niyomploy 2013]
- physiological function (superoxide dismutase (SOD) is a prime antioxidant enzymethat destroys the effects of superoxide, thus limiting the dele-terious effects of reactive oxygen and nitrogen species. SOD is considered an important regulator of oxida-tive/nitrosative stress); Homo sapiens [Rasheed 2014]
- physiological function (superoxide dismutase (SOD) is an enzyme that protects against oxidative stress from superoxide radicals in living cells); Sardinella aurita [Ben Khaled 2014]
- physiological function (superoxide dismutase is an antioxidant enzyme that plays an important role in the removal of harmful superoxide radicals, which are generated by metabolic processes in oxygen-utilizing organisms. Biological activity of purified SOD from the root of Stemona tuberosa on in vitro cell proliferation of skin fibroblast cells from human); Stemona tuberosa [Niyomploy 2014]
- physiological function (superoxide dismutases (SODs) are key enzymes functioning as the first line of antioxidant defense by virtue of the ability to convert highly reactive superoxide radicals to hydrogen peroxide and molecular oxygen); Pseudomonas putida, Rhodobacter capsulatus [Wang 2016a]
- physiological function (superoxide dismutases (SODs) are key enzymes functioning as the first line of antioxidant defense by virtue of the ability to convert highly reactive superoxide radicals to hydrogen peroxide and molecular oxygen. SOD plays a central role in protecting plants against the toxic effects of reactive oxygen species generated during normal cellular metabolic activity or as a result of various environmental stresses, regulation mechanisms and functional role(s) during development and in response to biotic or abiotic stresses, overview. During the early stretching of soybean leaves, removing cytokines or growth factors can induce Fe-SOD mRNA accumulation in contrast, Fe-SOD mRNA accumulation is normal during any other stage by removing cytokines or growth factors. Fe-SOD expression is related to whether the development stage is leaf expansion or not); Glycine max [Wang 2016a]
- physiological function (superoxide dismutases (SODs) are key enzymes functioning as the first line of antioxidant defense by virtue of the ability to convert highly reactive superoxide radicals to hydrogen peroxide and molecular oxygen. SOD plays a central role in protecting plants against the toxic effects of reactive oxygen species generated during normal cellular metabolic activity or as a result of various environmental stresses, regulation mechanisms and functional role(s) during development and in response to biotic or abiotic stresses, overview. The effect of a particular stress on SOD gene expression is likely governed by the subcellular sites at which oxidative stress is generated); Nicotiana tabacum, Populus trichocarpa, Nicotiana benthamiana, Nostoc sp. PCC 7120 = FACHB-418, Arabidopsis thaliana, Raphanus sativus var. raphanistroides, Gypsophila oblanceolata [Wang 2016a]
- physiological function (superoxide dismutases (SODs) are key enzymes functioning as the first line of antioxidant defense by virtue of the ability to convert highly reactive superoxide radicals to hydrogen peroxide and molecular oxygen. SOD plays a central role in protecting plants against the toxic effects of reactive oxygen species generated during normal cellular metabolic activity or as a result of various environmental stresses, regulation mechanisms and functional role(s) during development and in response to biotic or abiotic stresses, overview. The effect of a particular stress on SOD gene expression is likely governed by the subcellular sites at which oxidative stress is generated. Chloroplastic Fe-SOD responds to increased oxy-radical formation in chloroplasts); Nicotiana plumbaginifolia [Wang 2016a]
- physiological function (superoxide dismutases (SODs) are key enzymes functioning as the first line of antioxidant defense by virtue of the ability to convert highly reactive superoxide radicals to hydrogen peroxide and molecular oxygen. SOD plays a central role in protecting plants against the toxic effects of reactive oxygen species generated during normal cellular metabolic activity or as a result of various environmental stresses, regulation mechanisms and functional role(s) during development and in response to biotic or abiotic stresses, overview. The effect of a particular stress on SOD gene expression is likely governed by the subcellular sites at which oxidative stress is generated. Cytosolic Cu/Zn-SOD responds to increased oxy-radical formation in the cytosol); Nicotiana plumbaginifolia [Wang 2016a]
- physiological function (superoxide dismutases (SODs) are key enzymes functioning as the first line of antioxidant defense by virtue of the ability to convert highly reactive superoxide radicals to hydrogen peroxide and molecular oxygen. SOD plays a central role in protecting plants against the toxic effects of reactive oxygen species generated during normal cellular metabolic activity or as a result of various environmental stresses, regulation mechanisms and functional role(s) during development and in response to biotic or abiotic stresses, overview. The effect of a particular stress on SOD gene expression is likely governed by the subcellular sites at which oxidative stress is generated. Mitochondrial Mn-SOD responds to increased oxy-radical formation in mitochondria. Posttranscriptional regulation of SODs, overview); Nicotiana plumbaginifolia [Wang 2016a]

References:
[Lancaster 2004] Lancaster, V.L.; LoBrutto, R.; Selvaraj, F.M.; Blankenship, R.E. A cambialistic superoxide dismutase in the thermophilic photosynthetic bacterium Chloroflexus aurantiacus (2004), J. Bacteriol., 186, 3408-3414.
[Haddad 2005] Haddad, N.I.; Yuan, Q. Purification and some properties of Cu,Zn superoxide dismutase from Radix lethospermi seed, kind of Chinese traditional medicine (2005), J. Chromatogr. B, 818, 123-131.
[De Domenico 2006] De Domenico, I.; Lania, A.; Bonaccorsi di Patti, M.C.; Battistoni, A.; Musci, G.; Desideri, A. Purification and characterization of recombinant Caulobacter crescentus Cu,Zn superoxide dismutase (2006), Biochim. Biophys. Acta, 1764, 105-109.
[Zheng 2006] Zheng, Z.; Jiang, Y.H.; Miao, J.L.; Wang, Q.F.; Zhang, B.T.; Li, G.Y. Purification and characterization of a cold-active iron superoxide dismutase from a ssychrophilic bacterium, Marinomonas sp. NJ522 (2006), Biotechnol. Lett., 28, 85-88.
[Yamamoto 2005] Yamamoto, K.; Zhang, P.; He, N.; Wang, Y.; Aso, Y.; Banno, Y.; Fujii, H. Molecular and biochemical characterization of manganese-containing superoxide dismutase from the silkworm, Bombyx mori (2005), Comp. Biochem. Physiol. B, 142B, 403-409.
[Ken 2005b] Ken, C.F.; Lee, C.C.; Duan, K.J.; Lin, C.T. Unusual stability of manganese superoxide dismutase from a new species, Tatumella ptyseos ct: its gene structure, expression, and enzyme properties (2005), Protein Expr. Purif., 40, 42-50.
[Kim 2000] Kim, Y.C.; Miller, C.D.; Anderson, A.J. Superoxide dismutase activity in Pseudomonas putida affects utilization of sugars and growth on root surfaces (2000), Appl. Environ. Microbiol., 66, 1460-1467.
[Gogliettino 2004] Gogliettino, M.A.; Tanfani, F.; Scire, A.; Ursby, T.; Adinolfi, B.S.; Cacciamani, T.; De Vendittis, E. The role of Tyr41 and His155 in the functional properties of superoxide dismutase from the archaeon Sulfolobus solfataricus (2004), Biochemistry, 43, 2199-2208.
[Yamano 1999a] Yamano, S.; Maruyama, T. An azide-insensitive superoxide dismutase from a hyperthermophilic archaeon, Sulfolobus solfataricus (1999), J. Biochem., 125, 186-193.
[Yamamoto 2007] Yamamoto, K.; Kimura, M.; Aso, Y.; Banno, Y.; Koga, K. Characterization of superoxide dismutase from the fall webworm, Hyphantria cunea: comparison of its properties to superoxide dismutase from the silkworm Bombyx mori (2007), Appl. Entomol. Zool., 42, 465-472.
[Wang 2007] Wang, Y.; Wang, H.; Yang, C.H.; Wang, Q.; Mei, R. Two distinct manganese-containing superoxide dismutase genes in Bacillus cereus: their physiological characterizations and roles in surviving in wheat rhizosphere (2007), FEMS Microbiol. Lett., 272, 206-213.
[Rodriguez-Serrano 2007] Rodriguez-Serrano, M.; Romero-Puertas, M.C.; Pastori, G.M.; Corpas, F.J.; Sandalio, L.M.; del Rio, L.A.; Palma, J.M. Peroxisomal membrane manganese superoxide dismutase: characterization of the isozyme from watermelon (Citrullus lanatus Schrad.) cotyledons (2007), J. Exp. Bot., 58, 2417-2427.
[Sfaxi 2009] Sfaxi, I.H.; Ferraro, D.; Fasano, E.; Pani, G.; Limam, F.; Marzouki, M.N. Inhibitory effects of a manganese superoxide dismutase isolated from garlic (Allium sativum L.) on in vitro tumoral cell growth (2009), Biotechnol. Prog., 25, 257-264.
[Nedeva 2009] Nedeva, T.; Dolashka-Angelova, P.; Moshtanska, V.; Voelter, W.; Petrova, V.; Kujumdzieva, A. Purification and partial characterization of Cu/Zn superoxide dismutase from Kluyveromyces marxianus yeast (2009), J. Chromatogr. B, 877, 3529-3536.
[Mateo 2008] Mateo, H.; Marin, C.; Perez-Cordon, G.; Sanchez-Moreno, M. Purification and biochemical characterization of four iron superoxide dismutases in Trypanosoma cruzi (2008), Mem. Inst. Oswaldo Cruz, 103, 271-276.
[Kang 2008] Kang, J.M.; Cheun, H.I.; Kim, J.; Moon, S.U.; Park, S.J.; Kim, T.S.; Sohn, W.M.; Na, B.K. Identification and characterization of a mitochondrial iron-superoxide dismutase of Cryptosporidium parvum (2008), Parasitol. Res., 103, 787-795.
[Li 2010a] Li, H.Y.; Zhao, Y.; Cao, Y.; Wang, W.N.; Zhao, D.Q. Purification and characterization of a superoxide dismutase from Panax ginseng (2010), Biomed. Chromatogr., 24, 1203-1207.
[Wang 2011] Wang, Y.; Osatomi, K.; Nagatomo, Y.; Yoshida, A.; Hara, K. Purification, molecular cloning, and some properties of a manganese-containing superoxide dismutase from Japanese flounder (Paralichthys olivaceus) (2011), Comp. Biochem. Physiol. B, 158, 289-296.
[Nakamura 2011] Nakamura, T.; Torikai, K.; Uegaki, K.; Morita, J.; Machida, K.; Suzuki, A.; Kawata, Y. Crystal structure of the cambialistic superoxide dismutase from Aeropyrum pernix K1 - insights into the enzyme mechanism and stability (2011), FEBS J., 278, 598-609.
[Xu 2010] Xu, H.H.; Ma, H.; Hu, B.Q.; Lowrie, D.B.; Fan, X.Y.; Wen, C.G. Molecular cloning, identification and functional characterization of a novel intracellular Cu-Zn superoxide dismutase from the freshwater mussel Cristaria plicata (2010), Fish Shellfish Immunol., 29, 615-622.
[Inarrea 2011] Inarrea, P.; Casanova, A.; Alava, M.A.; Iturralde, M.; Cadenas, E. Melatonin and steroid hormones activate intermembrane Cu,Zn-superoxide dismutase by means of mitochondrial cytochrome P450 (2011), Free Radic. Biol. Med., 50, 1575-1581.
[Barnese 2010] Barnese, K.; Sheng, Y.; Stich, T.A.; Gralla, E.B.; Britt, R.D.; Cabelli, D.E.; Valentine, J.S. Investigation of the highly active manganese superoxide dismutase from Saccharomyces cerevisiae (2010), J. Am. Chem. Soc., 132, 12525-12527.
[Isarankura-Na-Ayudhya 2010] Isarankura-Na-Ayudhya, C.; Yainoy, S.; Tantimongcolwat, T.; Buelow, L.; Prachayasittikul, V. Engineering of a novel chimera of superoxide dismutase and Vitreoscilla hemoglobin for rapid detoxification of reactive oxygen species (2010), J. Biosci. Bioeng., 110, 633-637.
[De Vendittis 2010] De Vendittis, A.; Amato, M.; Mickniewicz, A.; Parlato, G.; De Angelis, A.; Castellano, I.; Rullo, R.; Riccitiello, F.; Rengo, S.; Masullo, M.; De Vendittis, E. Regulation of the properties of superoxide dismutase from the dental pathogenic microorganism Streptococcus mutans by iron- and manganese-bound co-factor (2010), Mol. Biosyst., 6, 1973-1982.
[McAtee 2010] McAtee, B.; Yager, J. Manganese superoxide dismutase: Effect of the ala16val polymorphism on protein, activity, and mRNA levels in human breast cancer cell lines and stably transfected mouse embryonic fibroblasts (2010), Mol. Cell. Biochem., 335, 107-118.
[Wu 2011] Wu, T.H.; Liao, M.H.; Kuo, W.Y.; Huang, C.H.; Hsieh, H.L.; Jinn, T.L. Characterization of copper/zinc and manganese superoxide dismutase in green bamboo (Bambusa oldhamii): Cloning, expression and regulation (2011), Plant Physiol. Biochem., 49, 195-200.
[Abreu 2001] Abreu, I.A.; Saraiva, L.M.; Soares, C.M.; Teixeira, M.; Cabelli, D.E. The mechanism of superoxide scavenging by Archaeoglobus fulgidus neelaredoxin (2001), J. Biol. Chem., 276, 38995-39001.
[Slutskaya 2012] Slutskaya, E.S.; Bezsudnova, E.Y.; Mardanov, A.V.; Safenkova, I.V.; Kleimenov, S.Y.; Chebotareva, N.A.; Gumerov, V.M.; Ravin, N.V.; Skryabin, K.G.; Popov, V.O. Iron-dependent superoxide dismutase from novel thermoacidophilic crenarchaeon Acidilobus saccharovorans: from gene to active enzyme (2012), Biochemistry (Moscow), 77, 1368-1376.
[Haikarainen 2014] Haikarainen, T.; Frioux, C.; Zhnag, L.Q.; Li, D.C.; Papageorgiou, A.C. Crystal structure and biochemical characterization of a manganese superoxide dismutase from Chaetomium thermophilum (2014), Biochim. Biophys. Acta, 1844, 422-429.
[Ou-Yang 2013] Ou-Yang, C.; Cai, F.; Gao, S.; Niu, B.; Wang, S.; Chen, F. Cloning, overexpression, purification, and characterization of a new iron superoxide dismutase from Jatropha curcas (2013), Biotechnol. Appl. Biochem., 59, 338-345.
[Li 2014] Li, W.; Wang, H.; Chen, Z.; Ye, Q.; Tian, Y.; Xu, X.; Huang, Z.; Li, P.; Tan, X. Probing the metal specificity mechanism of superoxide dismutase from human pathogen Clostridium difficile (2014), Chem. Commun. (Camb. ), 50, 584-586.
[Nonaka 2014] Nonaka, K.; Yoon, K.S.; Ogo, S. Biochemical characterization of psychrophilic Mn-superoxide dismutase from newly isolated Exiguobacterium sp. OS-77 (2014), Extremophiles, 18, 363-373.
[Anju 2013] Anju, A.; Jeswin, J.; Thomas, P.C.; Paulton, M.P.; Vijayan, K.K. Molecular cloning, characterization and expression analysis of cytoplasmic Cu/Zn-superoxide dismutase (SOD) from pearl oyster Pinctada fucata (2013), Fish Shellfish Immunol., 34, 946-950.
[Mahanty 2012] Mahanty, S.; Kaul, T.; Pandey, P.; Reddy, R.A.; Mallikarjuna, G.; Reddy, C.S.; Sopory, S.K.; Reddy, M.K. Biochemical and molecular analyses of copper-zinc superoxide dismutase from a C4 plant Pennisetum glaucum reveals an adaptive role in response to oxidative stress (2012), Gene, 505, 309-317.
[Asthir 2011] Asthir, B.; Koundal, A.; Bains, N.S. Kinetic properties of cell wall bound superoxide dismutase in leaves of wheat (Triticum aestivum L.) following stripe rust (Puccinia striiformis) infection (2011), Indian J. Biochem. Biophys., 48, 341-345.
[Areekit 2011] Areekit, S.; Kanjanavas, P.; Khawsak, P.; Pakpitchareon, A.; Potivejkul, K.; Chansiri, G.; Chansiri, K. Cloning, expression, and characterization of thermotolerant manganese superoxide dismutase from Bacillus sp. MHS47 (2011), Int. J. Mol. Sci., 12, 844-856.
[Colinet 2011] Colinet, D.; Cazes, D.; Belghazi, M.; Gatti, J.L.; Poirie, M. Extracellular superoxide dismutase in insects: characterization, function, and interspecific variation in parasitoid wasp venom (2011), J. Biol. Chem., 286, 40110-40121.
[Mandelli 2013] Mandelli, F.; Franco Cairo, J.P.; Citadini, A.P.; Buechli, F.; Alvarez, T.M.; Oliveira, R.J.; Leite, V.B.; Paes Leme, A.F.; Mercadante, A.Z.; Squina, F.M. The characterization of a thermostable and cambialistic superoxide dismutase from Thermus filiformis (2013), Lett. Appl. Microbiol., 57, 40-46.
[Gao 2012] Gao, X.; He, C.; Liu, H.; Li, H.; Zhu, D.; Cai, S.; Xia, Y.; Wang, Y.; Yu, Z. Intracellular Cu/Zn superoxide dismutase (Cu/Zn-SOD) from hard clam Meretrix meretrix: its cDNA cloning, mRNA expression and enzyme activity (2012), Mol. Biol. Rep., 39, 10713-10722.
[Dhar 2013] Dhar, M.S.; Gupta, V.; Virdi, J.S. Detection, distribution and characterization of novel superoxide dismutases from Yersinia enterocolitica Biovar 1A (2013), PLoS ONE, 8, e63919.
[Niyomploy 2013] Niyomploy, P.; Boonsombat, R.; Karnchanatat, A.; Sangvanich, P. A superoxide dismutase purified from the roots from Stemona tuberosa (2013), Prep. Biochem. Biotechnol., 12, 663-679.
[Guzman-Deara 2013] Guzman-Deara, J.; Reyes-De la Cruz, H.; Beltran-Pena, E.M.; Castro-Mercado, E.; Garcia-Pineda, E. Identification and characterization of superoxide dismutase in Phytophthora cinnamomi (2013), Protoplasma, 250, 779-785.
[Zhu 2013] Zhu, Y.; Wang, G.; Ni, H.; Xiao, A.; Cai, H. Cloning and characterization of a new manganese superoxide dismutase from deep-sea thermophile Geobacillus sp. EPT3 (2013), World J. Microbiol. Biotechnol., 30, 1347-1357.
[Rojas-Contreras 2015] Rojas-Contreras, J.A.; de la Rosa, A.P.; De Leon-Rodriguez, A. Expression and characterization of a recombinant psychrophilic Cu/Zn superoxide dismutase from Deschampsia antarctica E. Desv. [Poaceae] (2015), Appl. Biochem. Biotechnol., 175, 3287-3296 .
[Wang 2016a] Wang, W.; Xia, M.X.; Chen, J.; Yuan, R.; Deng, F.N.; Shen, F.F. Gene expression characteristics and regulation mechanisms of superoxide dismutase and its physiological roles in plants under stress (2016), Biochemistry (Moscow), 81, 465-480 .
[Ben Khaled 2014] Ben Khaled, H.; Ktari, N.; Siala, R.; Hmidet, N.; Bayoudh, A.; Nasri, M.; Ghorbel, S. A heat-stable Cu/Zn superoxide dismutase from the viscera of sardinelle (Sardinella aurita) purification and biochemical characterization (2014), Biologia (Poland), 69, 1770-1776 .
[Lukas 2014] Lukas, T.J.; Schiltz, G.E.; Arrat, H.; Scheidt, K.; Siddique, T. Discovery of 1,3,4-oxidiazole scaffold compounds as inhibitors of superoxide dismutase expression (2014), Bioorg. Med. Chem. Lett., 24, 1532-1537 .
[Tuteja 2015] Tuteja, N.; Mishra, P.; Yadav, S.; Tajrishi, M.; Baral, S.; Sabat, S.C. Heterologous expression and biochemical characterization of a highly active and stable chloroplastic CuZn-superoxide dismutase from Pisum sativum (2015), BMC Biotechnol., 15, 3-3 .
[Umasuthan 2014] Umasuthan, N.; Bathige, S.D.; Thulasitha, W.S.; Qiang, W.; Lim, B.S.; Lee, J. Characterization of rock bream (Oplegnathus fasciatus) cytosolic Cu/Zn superoxide dismutase in terms of molecular structure, genomic arrangement, stress-induced mRNA expression and antioxidant function (2014), Comp. Biochem. Physiol. B, 176, 18-33 .
[Call 2017] Call, J.A.; Donet, J.; Martin, K.S.; Sharma, A.K.; Chen, X.; Zhang, J.; Cai, J.; Galarreta, C.A.; Okutsu, M.; Du, Z.; Lira, V.A.; Zhang, M.; Mehrad, B.; Annex, B.H.; Klibanov, A.L.; Bowler, R.P.; Laubach, V.E.; Peirce, S.M.; Yan, Z. Muscle-derived extracellular superoxide dismutase inhibits endothelial activation and protects against multiple organ dysfunction syndrome in mice (2017), Free Radic. Biol. Med., 113, 212-223 .
[Longoni 2014] Longoni, S.S.; Marin, C.; Sanchez-Moreno, M. Excreted Leishmania peruviana and Leishmania amazonensis iron-superoxide dismutase purification specific antibody detection in Colombian patients with cutaneous leishmaniasis (2014), Free Radic. Biol. Med., 69, 26-34 .
[Abrashev 2016] Abrashev, R.; Feller, G.; Kostadinova, N.; Krumova, E.; Alexieva, Z.; Gerginova, M.; Spasova, B.; Miteva-Staleva, J.; Vassilev, S.; Angelova, M. Production, purification, and characterization of a novel cold-active superoxide dismutase from the Antarctic strain Aspergillus glaucus 363 (2016), Fungal Biol., 120, 679-689 .
[Rasheed 2014] Rasheed, Z.; Alzolibani, A.A.; Al-Shobaili, H.A.; Saif, G.B.; Al Robaee, A.A. Biochemical and immunological studies on erythrocytes superoxide dismutase modified by nitric oxide in patients with alopecia areata implications in alopecia patchy persistent and alopecia universalis (2014), Immunol. Lett., 160, 50-57 .
[Zeinali 2017] Zeinali, F.; Homaei, A.; Kamrani, E. Identification and kinetic characterization of a novel superoxide dismutase from Avicennia marina an antioxidant enzyme with unique features (2017), Int. J. Biol. Macromol., 105, 1556-1562 .
[Zeinali 2015] Zeinali, F.; Homaei, A.; Kamrani, E. Sources of marine superoxide dismutases characteristics and applications (2015), Int. J. Biol. Macromol., 79, 627-637 .
[Kan 2017] Kan, G.; Wen, H.; Wang, X.; Zhou, T.; Shi, C. Cloning and characterization of iron-superoxide dismutase in Antarctic yeast strain Rhodotorula mucilaginosa AN5 (2017), J. Basic Microbiol., 57, 680-690 .
[Zhang 2015] Zhang, Y.; Zhao, K.T.; Fox, S.G.; Kim, J.; Kirsch, D.R.; Ferrante, R.J.; Morimoto, R.I.; Silverman, R.B. Tertiary amine pyrazolones and their salts as inhibitors of mutant superoxide dismutase 1-dependent protein aggregation for the treatment of amyotrophic lateral sclerosis (2015), J. Med. Chem., 58, 5942-5949 .
[Azadmanesh 2017] Azadmanesh, J.; Trickel, S.R.; Borgstahl, G.E.O. Substrate-analog binding and electrostatic surfaces of human manganese superoxide dismutase (2017), J. Struct. Biol., 199, 68-75 .
[Ramasarma 2015] Ramasarma, T.; Rao, A.V.; Devi, M.M.; Omkumar, R.V.; Bhagyashree, K.S.; Bhat, S.V. New insights of superoxide dismutase inhibition of pyrogallol autoxidation (2015), Mol. Cell. Biochem., 400, 277-285 .
[Zeng 2015] Zeng, X.; Cheng, N.; Zheng, X.; Diao, Y.; Fang, G.; Jin, S.; Zhou, F.; Hu, Z. Molecular cloning and characterization of two manganese superoxide dismutases from Miscanthus x giganteus (2015), Plant Cell Rep., 34, 2137-2149 .
[Niyomploy 2014] Niyomploy, P.; Boonsombat, R.; Karnchanatat, A.; Sangvanich, P. A superoxide dismutase purified from the roots from Stemona tuberosa (2014), Prep. Biochem. Biotechnol., 44, 663-679 .